# Spermidine ABC transporter complex
Organism: Escherichia coli K-12
Complex Portal accession: CPX-4383
Also called: Spermidine-preferential ABC transporter complex; potABCD complex
Assembly: Heteropentamer

High affinity spermidine importer, a polycation that interacts with negatively charged molecules such as DNA, RNA and proteins that plays a role in stress response. Also imports other polyamines such as putrescine. Member of the ATP-binding cassette (ABC) superfamily of transporters, prokaryote-type (PK-type) subfamily.

Properties: ATP-binding cassette (ABC) transporters are integral membrane proteins that actively transport molecules across the lipid membrane against a concentration gradient, using the energy derived from the hydrolysis of ATP. ABC transporters are composed of two transmembrane domains (TMDs) which are the integral membrane proteins and two nucleotide binding domain (NBDs) proteins associated with the TMDs on one side of the membrane. The TMDs form the transport channel and consist of several membrane-spanning alpha-helices. The NBDs bind and hydrolyse ATP. ATP binding induces conformational changes in the NBDs, forcing them into closer contact and forming the characteristic nucleotide sandwich dimer. This then causes a conformational change in the TMDs which results in the opening of the transport channel. The PK-type ABC transporters are importers that require additional periplasmic binding proteins to recruit substrates from the extracellular space and deliver them to the core transporter. Typically each component in PK-type ABC transporters is a separate protein, arising from an individual gene in an operon coding for the complete transporter.

Gene Ontology: ATPase-coupled putrescine transmembrane transporter activity (GO:0015594); ABC-type polyamine transporter activity (GO:0015417); ATP binding (GO:0005524); putrescine transport (GO:0015847); ATPase activity (GO:0016887); spermidine transmembrane transport (GO:1903711); membrane (GO:0016020)

Components:
1. potB (Spermidine/putrescine transport system permease protein PotB, UniProt P0AFK4), 1 copy
2. potC (Spermidine/putrescine transport system permease protein PotC, UniProt P0AFK6), 1 copy
3. potD (Spermidine/putrescine-binding periplasmic protein, UniProt P0AFK9), 1 copy
4. potA (Spermidine/putrescine import ATP-binding protein PotA, UniProt P69874), 2 copies

Ligands: Spermidine (CHEBI:16610); Putrescine (CHEBI:17148)
EC: 7.6.2.11
Evidence: biological system reconstruction evidence based on inference from background scientific knowledge used in manual assertion (ECO:0005547)
References: PMID 18634750, PMID 11421274